adenine (Homo sapiens): relations recorded in Recon X
The pairs below are inferred automatically from reactions and complexes. Any citations are for those, not for the pair itself.

adenine is produced from 2'-deoxyadenosine [PMID 6087295, 9305963]; 5'-S-methyl-5'-thioadenosine [PMID 2543672, 3091600, 6785752, 16000004, 22464254]; adenosine [PMID 6087295, 9305963]; adenosine 5'-monophosphate [PMID 692402, 6778226]; hydrogenphosphate [PMID 2543672, 3091600, 6785752, 16000004, 22464254].
adenine is used to produce 2'-deoxyadenosine [PMID 6087295, 9305963]; adenosine [PMID 6087295, 9305963]; adenosine 5'-monophosphate [PMID 692402, 6778226, 14674717, 15196008].
adenine reacts with 2-deoxy-D-ribofuranose 1-phosphate(2-) [PMID 6087295, 9305963]; 5-O-phosphonato-alpha-D-ribofuranosyl diphosphate(5-) [PMID 457664, 692402, 865583, 1746557, 3343350, 6778226 and 5 more]; alpha-D-ribose 1-phosphate(2-) [PMID 6087295, 9305963].